ZRSR2: innate immunity interactions
Curated in InnateDB. Organism: Homo sapiens.

- Phosphorylation of ZRSR2 by SRPK2 (phosphorylation reaction; SRPK2 as enzyme, ZRSR2 as enzyme target). protein kinase assay, PMID 23602568
- Phosphorylation of ZRSR2 by SRPK1 (phosphorylation reaction; SRPK1 as enzyme, ZRSR2 as enzyme target). protein kinase assay, PMID 23602568
- ZRSR2 interacts with C1QBP (physical association). anti tag coimmunoprecipitation, epithelial cell, embryonic kidney cell line, PMID 26186194
- ZRSR2 interacts with C8orf33 (physical association). anti tag coimmunoprecipitation, epithelial cell, embryonic kidney cell line, PMID 26186194
- ZRSR2 interacts with CCDC75 (physical association). anti tag coimmunoprecipitation, epithelial cell, embryonic kidney cell line, PMID 26186194
- ZRSR2 interacts with CCDC97 (physical association). anti tag coimmunoprecipitation, epithelial cell, embryonic kidney cell line, PMID 26186194
- ZRSR2 interacts with CHERP (physical association). anti tag coimmunoprecipitation, epithelial cell, embryonic kidney cell line, PMID 26186194
- ZRSR2 interacts with GTPBP4 (physical association). anti tag coimmunoprecipitation, epithelial cell, embryonic kidney cell line, PMID 26186194
- ZRSR2 interacts with HAL (physical association). anti tag coimmunoprecipitation, epithelial cell, embryonic kidney cell line, PMID 26186194
- ZRSR2 interacts with JMJD6 (physical association). anti tag coimmunoprecipitation, epithelial cell, embryonic kidney cell line, PMID 26186194
- ZRSR2 interacts with NKTR (physical association). anti tag coimmunoprecipitation, epithelial cell, embryonic kidney cell line, PMID 26186194
- ZRSR2 interacts with PDCD7 (physical association). anti tag coimmunoprecipitation, epithelial cell, embryonic kidney cell line, PMID 26186194
- ZRSR2 interacts with RBM17 (physical association). anti tag coimmunoprecipitation, epithelial cell, embryonic kidney cell line, PMID 26186194
- ZRSR2 interacts with RBM5 (physical association). anti tag coimmunoprecipitation, epithelial cell, embryonic kidney cell line, PMID 26186194
- ZRSR2 interacts with RNPC3 (physical association). anti tag coimmunoprecipitation, epithelial cell, embryonic kidney cell line, PMID 26186194
- ZRSR2 interacts with RPL10A (physical association). anti tag coimmunoprecipitation, epithelial cell, embryonic kidney cell line, PMID 26186194
- ZRSR2 interacts with RPL15 (physical association). anti tag coimmunoprecipitation, epithelial cell, embryonic kidney cell line, PMID 26186194
- ZRSR2 interacts with RPL26L1 (physical association). anti tag coimmunoprecipitation, epithelial cell, embryonic kidney cell line, PMID 26186194
- ZRSR2 interacts with SART1 (physical association). anti tag coimmunoprecipitation, epithelial cell, embryonic kidney cell line, PMID 26186194
- ZRSR2 interacts with SERPINB8 (physical association). anti tag coimmunoprecipitation, epithelial cell, embryonic kidney cell line, PMID 26186194
- ZRSR2 interacts with SF3A1 (physical association). anti tag coimmunoprecipitation, epithelial cell, embryonic kidney cell line, PMID 26186194
- ZRSR2 interacts with SF3A3 (physical association). anti tag coimmunoprecipitation, epithelial cell, embryonic kidney cell line, PMID 26186194
- ZRSR2 interacts with SF3B1 (physical association). anti tag coimmunoprecipitation, epithelial cell, embryonic kidney cell line, PMID 26186194
- ZRSR2 interacts with SF3B2 (physical association). anti tag coimmunoprecipitation, epithelial cell, embryonic kidney cell line, PMID 26186194
- ZRSR2 interacts with SLC4A1AP (physical association). anti tag coimmunoprecipitation, epithelial cell, embryonic kidney cell line, PMID 26186194
- ZRSR2 interacts with SNRNP35 (physical association). anti tag coimmunoprecipitation, epithelial cell, embryonic kidney cell line, PMID 26186194
- ZRSR2 interacts with SNRNP48 (physical association). anti tag coimmunoprecipitation, epithelial cell, embryonic kidney cell line, PMID 26186194
- ZRSR2 interacts with SPTY2D1 (physical association). anti tag coimmunoprecipitation, epithelial cell, embryonic kidney cell line, PMID 26186194
- ZRSR2 interacts with SRPK1 (physical association). anti tag coimmunoprecipitation, epithelial cell, embryonic kidney cell line, PMID 26186194
- ZRSR2 interacts with SRPK2 (physical association). anti tag coimmunoprecipitation, epithelial cell, embryonic kidney cell line, PMID 26186194
- ZRSR2 interacts with SSX2IP (physical association). anti tag coimmunoprecipitation, epithelial cell, embryonic kidney cell line, PMID 26186194
- ZRSR2 interacts with TRPM3 (physical association). anti tag coimmunoprecipitation, epithelial cell, embryonic kidney cell line, PMID 26186194
- ZRSR2 interacts with TTC33 (physical association). anti tag coimmunoprecipitation, epithelial cell, embryonic kidney cell line, PMID 26186194
- ZRSR2 interacts with U2SURP (physical association). anti tag coimmunoprecipitation, epithelial cell, embryonic kidney cell line, PMID 26186194
- ZRSR2 interacts with ZCRB1 (physical association). anti tag coimmunoprecipitation, epithelial cell, embryonic kidney cell line, PMID 26186194
- ZRSR2 interacts with ZMAT5 (physical association). anti tag coimmunoprecipitation, epithelial cell, embryonic kidney cell line, PMID 26186194
- ZRSR2 interacts with ZRSR1 (physical association). anti tag coimmunoprecipitation, epithelial cell, embryonic kidney cell line, PMID 26186194